Pathway: oxylipin biosynthesis
Organism: Parthenium argentatum (Guayule rubber plant)

Class: Lipid metabolism

Member: Allene oxide synthase CYP74A2, gene CYP74A2, UniProt Q40778, EC 4.2.1.92
  (13S)-hydroperoxy-(9Z,11E,15Z)-octadecatrienoate => (9Z,13S,15Z)-12,13-epoxyoctadeca-9,11,15-trienoate + H2O [RHEA:25074]
  (13S)-hydroperoxy-(9Z,11E)-octadecadienoate => (9Z,13S)-12,13-epoxyoctadeca-9,11-dienoate + H2O [RHEA:84075] PMID:7721745
  Cofactors: heme b
  Evidence for the pathway: curator inference (PMID:7721745)
